G1/S-specific cyclin-E1 (CCNE1, UniProt P24864)

Organism: Homo sapiens

Function
Essential for the control of the cell cycle at the G1/S (start) transition.

Regulation
[Cyclin-dependent kinase 2:Proliferating cell nuclear antigen:G1/S-specific cyclin-E1] activates (+) [Retinoblastoma-associated protein:Transcription factor E2F1]